Subunit: SMARCA1
Organism: Homo sapiens

Complexes listed under this subunit:
- SNF2L-RSF1 complex: SMARCA1, RSF1 [CORUM, Compleat; PMID 15640247]
- CERF complex (CECR2-containing remodeling factor complex): SMARCA1, CECR2 [CORUM, Compleat, ComplexPortal; PMID 15640247, 14755292]